Retinoic acid receptor responder protein 2 (gene RARRES2, UniProt Q29RS5, BMDBP01880)

Organism: Bos taurus
Type: enzyme
Specific function: Adipocyte-secreted protein (adipokine) that regulates adipogenesis, metabolism and inflammation through activation of the chemokine-like receptor 1 (CMKLR1). Its other ligands include G protein-coupled receptor 1 (GPR1) and chemokine receptor-like 2 (CCRL2). Positively regulates adipocyte differentiation, modulates the expression of adipocyte genes involved in lipid and glucose metabolism and might play a role in angiogenesis, a process essential for the expansion of white adipose tissue. Also acts as a proinflammatory adipokine, causing an increase in secretion of proinflammatory and prodiabetic adipokines, which further impair adipose tissue metabolic function and have negative systemic effects including impaired insulin sensitivity, altered glucose and lipid metabolism, and a decrease in vascular function in other tissues. Can have both pro- and anti-inflammatory properties depending on the modality of enzymatic cleavage by different classes of proteases. Acts as a chemotactic factor for leukocyte populations expressing CMKLR1, particularly immature plasmacytoid dendritic cells, but also immature myeloid DCs, macrophages and natural killer cells. Exerts an anti-inflammatory role by preventing TNF/TNFA-induced VCAM1 expression and monocytes adhesion in vascular endothelial cells. The effect is mediated via inhibiting activation of NF-kappa-B and CRK/p38 through stimulation of AKT1/NOS3 signaling and nitric oxide production. Exhibits an antimicrobial function in the skin (By similarity).

Associated metabolites
Retinoic acid; 9-cis-Retinoic acid; Retinoyl b-glucuronide; 13-cis-Retinoic acid